Glycolysis in Paraburkholderia phymatum (strain DSM 17167 / CIP 108236 / LMG 21445 / STM815) (Burkholderia phymatum)

Class: Carbohydrate degradation

Sub-pathway: D-glyceraldehyde 3-phosphate and glycerone phosphate from D-glucose
Step 2 of 4: Glucose-6-phosphate isomerase, gene pgi (Bphy_1019), UniProt B2JGM3, EC 5.3.1.9
  alpha-D-glucose 6-phosphate = beta-D-fructose 6-phosphate [RHEA:11816]
  Location: Cytoplasm
  Evidence for the pathway: by sequence model

Sub-pathway: pyruvate from D-glyceraldehyde 3-phosphate
Step 3 of 5: 2,3-bisphosphoglycerate-dependent phosphoglycerate mutase, gene gpmA (Bphy_0266), UniProt B2JC95, EC 5.4.2.11
  (2R)-2-phosphoglycerate = (2R)-3-phosphoglycerate [RHEA:15901]
  Evidence for the pathway: by sequence model
Step 4 of 5: Enolase, gene eno (Bphy_1439), UniProt B2JIX0, EC 4.2.1.11
  (2R)-2-phosphoglycerate = phosphoenolpyruvate + H2O [RHEA:10164]
  Cofactors: Mg(2+)
  Location: Cytoplasm. Secreted. Cell surface
  Function: Catalyzes the reversible conversion of 2-phosphoglycerate (2-PG) into phosphoenolpyruvate (PEP). It is essential for the degradation of carbohydrates via glycolysis.
  Evidence for the pathway: by sequence model
